UMP biosynthesis via de novo pathway in Methanopyrus kandleri (strain AV19 / DSM 6324 / JCM 9639 / NBRC 100938)

Class: Pyrimidine metabolism

Sub-pathway: (S)-dihydroorotate from bicarbonate
Step 1 of 3: Carbamoyl phosphate synthase small chain, gene carA (MK0491), UniProt Q8TY15, EC 6.3.5.5
  hydrogencarbonate + L-glutamine + 2 ATP + H2O = carbamoyl phosphate + L-glutamate + 2 ADP + phosphate + 2 H(+) [RHEA:18633]
  L-glutamine + H2O = L-glutamate + NH4(+) [RHEA:15889]
  Function: Small subunit of the glutamine-dependent carbamoyl phosphate synthetase (CPSase). CPSase catalyzes the formation of carbamoyl phosphate from the ammonia moiety of glutamine, carbonate, and phosphate donated by ATP, constituting the first step of 2 biosynthetic pathways, one leading to arginine and/or urea and the other to pyrimidine nucleotides. The small subunit (glutamine amidotransferase) binds and cleaves glutamine to supply the large subunit with the substrate ammonia.
  Evidence for the pathway: by sequence model
Step 1 of 3: Carbamoyl phosphate synthase large chain, N-terminal section, gene carB1 (MK0911), UniProt Q8TWX0, EC 6.3.4.16, 6.3.5.5
  hydrogencarbonate + L-glutamine + 2 ATP + H2O = carbamoyl phosphate + L-glutamate + 2 ADP + phosphate + 2 H(+) [RHEA:18633]
  hydrogencarbonate + NH4(+) + 2 ATP = carbamoyl phosphate + 2 ADP + phosphate + 2 H(+) [RHEA:18029]
  Cofactors: Mg(2+), Mn(2+)
  Evidence for the pathway: by similarity
Step 1 of 3: Carbamoyl phosphate synthase large chain, C-terminal section, gene carB2 (MK1666), UniProt Q8TUT7, EC 6.3.4.16, 6.3.5.5
  hydrogencarbonate + L-glutamine + 2 ATP + H2O = carbamoyl phosphate + L-glutamate + 2 ADP + phosphate + 2 H(+) [RHEA:18633]
  hydrogencarbonate + NH4(+) + 2 ATP = carbamoyl phosphate + 2 ADP + phosphate + 2 H(+) [RHEA:18029]
  Cofactors: Mg(2+), Mn(2+)
  Function: Large subunit of the glutamine-dependent carbamoyl phosphate synthetase (CPSase). CPSase catalyzes the formation of carbamoyl phosphate from the ammonia moiety of glutamine, carbonate, and phosphate donated by ATP, constituting the first step of 2 biosynthetic pathways, one leading to arginine and/or urea and the other to pyrimidine nucleotides. The large subunit (synthetase) binds the substrates ammonia (free or transferred from glutamine from the small subunit), hydrogencarbonate and ATP and carries out an ATP-coupled ligase reaction, activating hydrogencarbonate by forming carboxy phosphate which reacts with ammonia to form carbamoyl phosphate.
  Evidence for the pathway: by similarity
Step 2 of 3: Aspartate carbamoyltransferase catalytic subunit, gene pyrB (MK1480), UniProt Q8TVB2, EC 2.1.3.2
  carbamoyl phosphate + L-aspartate = N-carbamoyl-L-aspartate + phosphate + H(+) [RHEA:20013]
  Evidence for the pathway: by sequence model
Step 3 of 3: Dihydroorotase, gene pyrC (MK0530), UniProt Q8TXX9, EC 3.5.2.3
  (S)-dihydroorotate + H2O = N-carbamoyl-L-aspartate + H(+) [RHEA:24296]
  Cofactors: Zn(2+)
  Evidence for the pathway: by sequence model

Sub-pathway: orotate from (S)-dihydroorotate (NAD(+) route)
Step 1 of 1: Dihydroorotate dehydrogenase B (NAD(+)), catalytic subunit, gene pyrD (MK0563), UniProt Q8TXU6, EC 1.3.1.14
  (S)-dihydroorotate + NAD(+) = orotate + NADH + H(+) [RHEA:13513]
  Cofactors: FMN
  Location: Cytoplasm
  Function: Catalyzes the conversion of dihydroorotate to orotate with NAD(+) as electron acceptor.
Step 1 of 1: Probable dihydroorotate dehydrogenase B (NAD(+)), electron transfer subunit, gene pyrK (MK0564), UniProt P58887
  Cofactors: [2Fe-2S] cluster, FAD
  Function: Responsible for channeling the electrons from the oxidation of dihydroorotate from the FMN redox center in the PyrD type B subunit to the ultimate electron acceptor NAD(+).
  Evidence for the pathway: by sequence model

Sub-pathway: UMP from orotate
Step 1 of 2: Orotate phosphoribosyltransferase, gene pyrE (MK1072), UniProt P58860, EC 2.4.2.10
  orotidine 5'-phosphate + diphosphate = orotate + 5-phospho-alpha-D-ribose 1-diphosphate [RHEA:10380]
  Cofactors: Mg(2+)
  Evidence for the pathway: by sequence model
